flavonoid di-C-glucosylation (MetaCyc pathway; reactions matched in BKMS-react)

- acridone synthase (EC 2.3.1.159); chalcone synthase (EC 2.3.1.74) [Arabidopsis thaliana CHS; Bacillus subtilis subsp. subtilis str. 168 bcsA]: 3 malonyl-CoA + 4-coumaroyl-CoA = 4 CoA + naringenin chalcone + 3 CO2
   note: multi-step reaction; natural substrates, multi-step reaction
   ids: KEGG R01613; MetaCyc NARINGENIN-CHALCONE-SYNTHASE-RXN; SABIO-RK 1758; BRENDA BR44076
- chalcone synthase (EC 2.3.1.74) [Arabidopsis thaliana CHS; Bacillus subtilis subsp. subtilis str. 168 bcsA]: Dihydro-4-coumaroyl-CoA + 3 Malonyl-CoA <=> Phloretin + 4 CoA + 3 CO2
   note: natural substrates
   ids: MetaCyc RXN-11468
- hydroxycinnamoyl-CoA reductase (EC 1.3.1.117): dihydro-4-coumaroyl-CoA + NADP+ = trans-4-coumaroyl-CoA + NADPH + H+
   note: natural substrates
   ids: MetaCyc RXN-11467; BRENDA BR52388
- 4-coumarate-CoA ligase (EC 6.2.1.12) [Arabidopsis thaliana 4CL1, 4CL2, 4CL3, 4CL4, 4CLL1, 4CLL2, 4CLL3, 4CLL6, 4CLL8]; medium-chain acyl-CoA ligase (EC 6.2.1.2) [Homo sapiens ACSM2A, ACSM2B, ACSF2, ACSL3, ACSL6, ACSM1, ACSM3, ACSM4, ACSM5, ACSM6; Mus musculus Acsf2, Acsl3, Acsl6, Acsm1, Acsm2, Acsm3, Acsm4, Acsm5; Arabidopsis thaliana AAE11, AAE7]; phenylacetate-CoA ligase (EC 6.2.1.30) [Escherichia coli K-12 paaK]: ATP + 4-coumarate + CoA = AMP + diphosphate + 4-coumaroyl-CoA
   note: natural substrates
   ids: KEGG R01616; MetaCyc 4-COUMARATE--COA-LIGASE-RXN; SABIO-RK 1761; BRENDA BR63
- 2-hydroxyflavanone C-glucosyltransferase (EC 2.4.1.360): UDP-alpha-D-glucose + 1-(4-hydroxyphenyl)-3-(2,4,6-trihydroxyphenyl)propane-1,3-dione = 3-C-glucosyl-2,4,4,6-tetrahydroxydibenzoylmethane + UDP + H+
   note: natural substrates
   ids: MetaCyc RXN-11685
- 2-hydroxyflavanone C-glucosyltransferase (EC 2.4.1.360): UDP-alpha-D-glucose + phloretin = nothofagin + UDP + H+
   note: natural substrates
   ids: MetaCyc RXN-18724
-  (EC 2.4.1): UDP-alpha-D-glucose + nothofagin = 3,5'-di-C-glucosylphloretin + UDP + H+
   note: natural substrates
   ids: MetaCyc RXN-18725
-  (EC 2.4.1): UDP-alpha-D-glucose + 3-C-glucosyl-2,4,4,6-tetrahydroxydibenzoylmethane = 3,5-di-C-glucosyl-2,4,4,6-tetrahydroxydibenzoylmethane + UDP + H+
   note: natural substrates
   ids: MetaCyc RXN-18727
- flavanone 2-hydroxylase (EC 1.14.14.162): (2S)-naringenin + reduced [NADPH-hemoprotein reductase] + dioxygen = 2-hydroxynaringenin + oxidized [NADPH-hemoprotein reductase] + H2O + H+
   note: natural substrates, generic, protein
   ids: MetaCyc RXN-14069
- chalcone isomerase (EC 5.5.1.6) [Arabidopsis thaliana CHI1, CHI2, CHI3]: naringenin chalcone = naringenin
   note: chalcone isomerase; natural substrates
   ids: KEGG R02446; MetaCyc APIGNAR-RXN; SABIO-RK 2380; BRENDA BS380128
-  (EC 4.2.1.M14): 3-C-glucosyl-2,4,4,6-tetrahydroxydibenzoylmethane = vitexin + H2O
   note: natural substrates
   ids: MetaCyc RXN-11686
-  (EC 4.2.1.M14): 3-C-glucosyl-2,4,4,6-tetrahydroxydibenzoylmethane = isovitexin + H2O
   note: natural substrates
   ids: MetaCyc RXN-14076
- no enzyme assigned: 3-C-glucosyl-2,4,4,6-tetrahydroxydibenzoylmethane = 6-C-glucosyl-2-hydroxynaringenin
   note: natural substrates
   ids: MetaCyc RXN-18753
-  (EC 4.2.1.M14): 3,5-di-C-glucosyl-2,4,4,6-tetrahydroxydibenzoylmethane = vicenin-2 + H2O
   note: natural substrates
   ids: MetaCyc RXN-18730
- no enzyme assigned: 2-hydroxynaringenin = 1-(4-hydroxyphenyl)-3-(2,4,6-trihydroxyphenyl)propane-1,3-dione
   note: natural substrates
   ids: MetaCyc RXN-11684
Gene names in square brackets are Swiss-Prot proteins with that EC number.